MNXR171074: reaction in the MetaNetX namespace

Reaction: L-glutamyl-[protein] (MNXM1089969) + ADP-beta-D-ribose (MNXM1104545) = 5-O-(ADP-D-ribosyl)-L-glutamyl-[protein] (MNXM1091031) + H2O (WATER)
Not balanced or not checked.
Compounds:
- L-glutamyl-[protein] (MNXM1089969; rheaG:10208)
- ADP-beta-D-ribose (MNXM1104545; chebi:191409), C15H23N5O14P2, charge 0, SMILES NC1=C2N=CN([C@@H]3O[C@H](COP(=O)(O)OP(=O)(O)OC[C@H]4O[C@@H](O)[C@H](O)[C@@H]4O)[C@@H](O)[C@H]3O)C2=NC=N1
- 5-O-(ADP-D-ribosyl)-L-glutamyl-[protein] (MNXM1091031; rheaG:15089)
- H2O (WATER; mnx:WATER), H2O, charge 0, SMILES [H]O[H]

The same reaction in each source database:
- Rhea 58248: 5-O-(ADP-D-ribosyl)-L-glutamyl-[protein] + H2O = L-glutamyl-[protein] + ADP-D-ribose + H(+)
